30S ribosomal protein S6 (rpsF, b4200, UniProt P02358)

Organism: Escherichia coli K-12 MG1655
General function: translation
Specific function: Binds together with S18 to 16S ribosomal RNA.

Gene Ontology:
Function: cytosolic small ribosomal subunit; mRNA 5'-UTR binding; small ribosomal subunit rRNA binding; structural constituent of ribosome; translation